The Uncharacterized Prokaryotic Protein of 4 TMSs (UPP4) Family (TC 9.B.291)
============================================================

Transporter Classification Database family. Class 9: Incompletely Characterized Transport Systems; subclass 9.B: Putative transport proteins. Superfamily: CAAX Superfamily.

The Uncharacterized Prokaryotic Protein of 4 TMSs (UPP4) Family This family consists largely of small proteins with 4 TMSs in both archaea and bacteria.